# yhbI to yhcC operon

Organism: Bacillus subtilis 168
Source: SubtiWiki

Genes in order:
1. yhbI (BSU_08990): unknown
2. yhbJ (BSU_09000): unknown
3. yhcA (BSU_09010): c-di-AMP exporter
4. yhcB (BSU_09020): unknown
5. yhcC (BSU_09030): unknown
